Ubiquinone biosynthesis in Paracidovorax citrulli (strain AAC00-1) (Acidovorax citrulli)

Class: Cofactor biosynthesis

Member: 3-demethoxyubiquinol 3-hydroxylase, gene coq7 (Aave_0931), UniProt A1TKP1, EC 1.14.99.60
  a 5-methoxy-2-methyl-3-(all-trans-polyprenyl)benzene-1,4-diol + AH2 + O2 = a 3-demethylubiquinol + A + H2O [RHEA:50908]
  Cofactors: Fe cation
  Location: Cell membrane; Peripheral membrane protein
  Evidence for the pathway: by sequence model
Member: 4-hydroxybenzoate octaprenyltransferase, gene ubiA (Aave_0596), UniProt A1TJR2, EC 2.5.1.39
  all-trans-octaprenyl diphosphate + 4-hydroxybenzoate = 4-hydroxy-3-(all-trans-octaprenyl)benzoate + diphosphate [RHEA:27782]
  Cofactors: Mg(2+)
  Location: Cell inner membrane; Multi-pass membrane protein
  Function: Catalyzes the prenylation of para-hydroxybenzoate (PHB) with an all-trans polyprenyl group. Mediates the second step in the final reaction sequence of ubiquinone-8 (UQ-8) biosynthesis, which is the condensation of the polyisoprenoid side chain with PHB, generating the first membrane-bound Q intermediate 3-octaprenyl-4-hydroxybenzoate.
  Evidence for the pathway: by sequence model
Member: Ubiquinone biosynthesis O-methyltransferase, gene ubiG (Aave_3278), UniProt A1TSA0, EC 2.1.1.222, 2.1.1.64
  a 3-demethylubiquinol + S-adenosyl-L-methionine = a ubiquinol + S-adenosyl-L-homocysteine + H(+) [RHEA:44380]
  a 3-(all-trans-polyprenyl)benzene-1,2-diol + S-adenosyl-L-methionine = a 2-methoxy-6-(all-trans-polyprenyl)phenol + S-adenosyl-L-homocysteine + H(+) [RHEA:31411]
  Evidence for the pathway: by sequence model
Regulator: Probable protein kinase UbiB, gene ubiB (Aave_3641), UniProt A1TTA2, EC 2.7.-.-
  Location: Cell inner membrane; Single-pass membrane protein
  Function: Is probably a protein kinase regulator of UbiI activity which is involved in aerobic coenzyme Q (ubiquinone) biosynthesis.
